Organism: Mus musculus

Receptors in cell-cell communication lists:
Cd4 (T-cell surface glycoprotein CD4): listed by LIANA mouse consensus, NicheNet v1
Cd274 (Programmed cell death 1 ligand 1): listed by NicheNet v1; predicted
Epha3 (Ephrin type-A receptor 3): listed by NicheNet v1; predicted
Ephb4 (Ephrin type-B receptor 4): listed by NicheNet v1; predicted
Lag3 (Lymphocyte activation gene 3 protein): listed by LIANA mouse consensus
Pdcd1 (Programmed cell death protein 1): listed by NicheNet v1; predicted
Plxna1 (Plexin-A1): listed by NicheNet v1; predicted
Ptprc (Receptor-type tyrosine-protein phosphatase C): listed by NicheNet v1; predicted
Scarb1 (Scavenger receptor class B member 1): listed by NicheNet v1; predicted

Ligand: H2-Ea-ps